HMBOX1: innate immunity interactions
Curated in InnateDB. Organism: Homo sapiens.

- ATP5O interacts with HMBOX1 (physical association). two hybrid, PMID 25416956
- BYSL interacts with HMBOX1 (physical association). two hybrid, PMID 25416956